MNXR122488: chlorophyllide a reductase

Reaction: 2 a reduced ferredoxin [iron-sulfur] cluster + H(+) + ATP + chlorophyllide a + H2O = 2 an oxidized ferredoxin [iron-sulfur] cluster + ADP + 3-deacetyl-3-vinylbacteriochlorophyllide a + phosphate
Mass and charge balanced.
Compounds:
- a reduced ferredoxin [iron-sulfur] cluster (MNXM169; metacycM:Reduced-ferredoxins), Fe2S2*8, charge 1, SMILES [*][*][Fe+2]1([*][*])[S-2][Fe+3]([*][*])([*][*])[S-2]1
- H(+) (MNXM1; mnx:PROTON), H, charge 1, SMILES [H+]
- ATP (MNXM3; chebi:30616), C10H12N5O13P3, charge -4, SMILES NC1=NC=NC2=C1N=CN2[C@@H]1O[C@H](COP(=O)([O-])OP(=O)([O-])OP(=O)([O-])[O-])[C@@H](O)[C@H]1O
- chlorophyllide a (MNXM735407; metacycM:CHLOROPHYLLIDE-A), C35H32MgN4O5, charge -2, SMILES C=CC1=C2C=C3C(C)=C(CC)C4=N3~[Mg]35N2C(=C1C)C=C1[C@@H](C)[C@H](CCC(=O)[O-])C(=N1~3)C1=C2C(=C(C)C(=C4)N25)C(=O)[C-]1C(=O)OC
- H2O (WATER; mnx:WATER), H2O, charge 0, SMILES [H]O[H]
- an oxidized ferredoxin [iron-sulfur] cluster (MNXM178; metacycM:Oxidized-ferredoxins), Fe2S2*8, charge 2, SMILES [*][*][Fe+3]1([*][*])[S-2][Fe+3]([*][*])([*][*])[S-2]1
- ADP (MNXM40333; chebi:456216), C10H12N5O10P2, charge -3, SMILES NC1=NC=NC2=C1N=CN2[C@@H]1O[C@H](COP(=O)([O-])OP(=O)([O-])[O-])[C@@H](O)[C@H]1O
- 3-deacetyl-3-vinylbacteriochlorophyllide a (MNXM725999; metacycM:CPD-9097), C35H34MgN4O5, charge -2, SMILES C=CC1=C2C=C3[C@H](C)[C@@H](CC)C4=N3~[Mg]35N2C(=C1C)C=C1[C@@H](C)[C@H](CCC(=O)[O-])C(=N1~3)C1=C2C(=C(C)C(=C4)N25)C(=O)[C-]1C(=O)OC
- phosphate (MNXM9; chebi:43474), HO4P, charge -2, SMILES [H]OP(=O)([O-])[O-]
EC numbers: 1.3.7.15 (chlorophyllide a reductase)

The same reaction in each source database:
- MetaCyc RXN-8792: 3-deacetyl-3-vinylbacteriochlorophyllide a + ADP + phosphate + 2 an oxidized ferredoxin [iron-sulfur] cluster <= chlorophyllide a + ATP + H2O + 2 a reduced ferredoxin [iron-sulfur] cluster + H+
